Organism: Homo sapiens
Source: miRTarBase
Content: experimentally tested microRNA to target interactions; genes are those of the organism named

Repressed targets with strong evidence (98):
- ACE2 (angiotensin converting enzyme 2): Luciferase reporter assay, Western blotting, qRT-PCR; PMID 32891636
- ACVR2B (activin A receptor type 2B): Luciferase reporter assay, Western blot (site ACAUCUACAGAAGAGUAUUA, CUGCCAUUUUCAGUAUUC); PMID 22431721
- ADAM12 (ADAM metallopeptidase domain 12): Luciferase reporter assay, qRT-PCR, Western blot; PMID 25886595
- ATP2A2 (ATPase sarcoplasmic/endoplasmic reticulum Ca2+ transporting 2): Luciferase reporter assay (site UCUUGCUACCUCAGUCAGUAUUG); PMID 35079913
- ATRX (ATRX chromatin remodeler): Western blot, qRT-PCR (site auuccCAGUACUAUCAGUAUUg, agCGUUUUUGCUUAGUAUUg); PMID 23708087
- BAP1 (BRCA1 associated deubiquitinase 1): Reporter assay; Microarray, Other, Reporter assay; PMID 20005803, 19574400
- BCL2 (BCL2 apoptosis regulator): Luciferase reporter assay, qRT-PCR, Western blot; PMID 21993663
- BMI1 (BMI1 proto-oncogene, polycomb ring finger): Luciferase reporter assay, Western blot (site UAUAUGACAUAACAGGAAACAGUAUUGUAUGAU, UAUAUGACAUAACAGGAAAGACUAUUGUAUGAU); Immunoblot, Luciferase reporter assay, qRT-PCR, Northern blot, Western blot (site UGACAUAACAGGAAACAGUAUUGUAU, UGACUUAACAGGAAACACUUUAGUAU); Luciferase reporter assay, Microarray, qRT-PCR, Western blot (site UGACAUAACAGGAAACAGUAUUG, UGACAUAACAGGAAAGUCAUAA); Luciferase reporter assay, Western blot, Immunoblot, qRT-PCR, Northern blot, Microarray, Other; PMID 19665978, 21294122, 21840484, 20026422
- BRD7 (bromodomain containing 7): Immunohistochemistry, Luciferase reporter assay, Microarray, Western blot; PMID 22015043
- BRMS1 (BRMS1 transcriptional repressor and anoikis regulator): Luciferase reporter assay, Western blotting; PMID 34096224
- BTC (betacellulin): ELISA, Immunohistochemistry, Immunoprecipitaion, Luciferase reporter assay, Microarray, qRT-PCR, Western blot; PMID 24762440
- CCNE2 (cyclin E2): Luciferase reporter assay (site AACUAAUAUUUGUUUCAGUAUUU); PMID 22183793
- CDH11 (cadherin 11): Immunohistochemistry, Luciferase reporter assay, Microarray, QRTPCR; PMID 23497265
- CDK2 (cyclin dependent kinase 2): Immunohistochemistry, Luciferase reporter assay, Microarray, qRT-PCR, Western blot (site aaugaaaggaaguuucaguauua, aaugaaaggaaguuuauauauua); PMID 26248649
- CFL2 (cofilin 2): Immunohistochemistry, Luciferase reporter assay, Microarray, QRTPCR; PMID 23497265
- CRKL (CRK like proto-oncogene, adaptor protein): Luciferase reporter assay, qRT-PCR, Western blot (site GTGCTATAAAATTAACAGTATTA, GTGCTATAAAATTAAACTGCGGA); Luciferase reporter assay (site UGCUAUAAAAUUAACAGUAUUA, UGCUAUAAAAUUAACAGCACUA); PMID 26079153, 26728244
- DLC1 (DLC1 Rho GTPase activating protein): Western blot, qRT-PCR (site guaaggAUUGACUCAAGAGACAGUAUUa, agaguuuuaaaauuugAGUAUUa); Western blot, qRT-PCR, luciferasereporterassay (site gtaaggATTGACTCAAGAGACAGTATTa, caCATCTTTATAATCCCCTGCAGCGGCTTTCAGTATTt); PMID 23708087, 34071861
- DNAJC3 (DnaJ heat shock protein family (Hsp40) member C3): Immunoblot, Luciferase reporter assay, qRT-PCR; PMID 25985365
- DNMT3A (DNA methyltransferase 3 alpha): In situ hybridization, Luciferase reporter assay, qRT-PCR, Western blot (site CAAGACAUUUUUCUACAGUAUUU); Immunohistochemistry, Luciferase reporter assay, qRT-PCR, Western blot (site caagaCAUUuuucuaCAGUAUUu, caagaCAUUuuucuaGUCAUAAu); PMID 23995857, 27498672
- DNMT3B (DNA methyltransferase 3 beta): In situ hybridization, Luciferase reporter assay, qRT-PCR, Western blot (site AUGUUAAUUAAAAUCAGUAUUU); PMID 23995857
- DUSP1 (dual specificity phosphatase 1): Luciferase reporter assay, qRT-PCR, Western blot; PMID 27696308
- E2F3 (E2F transcription factor 3): Luciferase reporter assay, Western blot (site AAAUAAAAUUGCAGUAUUUAA); PMID 25017995
- EDNRA (endothelin receptor type A): Luciferase reporter assay, qRT-PCR, Western blot (site GUCAUUACACUUUGAAGUAUUAU); PMID 23272142
- EFNA1 (ephrin A1): Luciferase reporter assay, qRT-PCR (site AGCCUCAAAACGGGUCAGUAUUA); PMID 23065816
- ELMO2 (engulfment and cell motility 2): Reporter assay; PMID 20005803
- ERBIN (erbb2 interacting protein): Reporter assay; Other, Reporter assay; PMID 20005803
- ERRFI1 (ERBB receptor feedback inhibitor 1): Luciferase reporter assay; PMID 19671845
- ETS1 (ETS proto-oncogene 1, transcription factor): Luciferase reporter assay, qRT-PCR, Western blot (site UAUUAAAUUUUGUGCCAGUAUUU); PMID 22735571
- FBLN5 (fibulin 5): Luciferase reporter assay (site ACACAGUUAUCAAAAAGUAUUAU); Luciferase reporter assay, Western blot (site GACACAGUUAUCAAAAAGUAUUA); PMID 22685266, 22569286
- FERMT2 (FERM domain containing kindlin 2): Luciferase reporter assay, Western blotting, Immunoprecipitaion (IP), Immunofluorescence, qRT-PCR; PMID 33125708
- FLNA (filamin A): CLASH, luciferasereporterassay, westernblotting, qrt-pcr; PMID 31747409
- FLT1 (fms related receptor tyrosine kinase 1): Luciferase reporter assay, Western blot (site GAAACUAGCUUUUGCCAGUAUUA); Luciferase reporter assay, qRT-PCR, Western blot (site GAAACUAGCUUUUGCCAGUAUUA); PMID 22569286, 22735571
- FN1 (fibronectin 1): Immunoblot, Luciferase reporter assay, qRT-PCR, Western blot (site GUAUUCAAUACCGCUCAGUAUUU, UUUAUCAAUUUUUCCCAGUAUUU); Immunohistochemistry, Luciferase reporter assay, qRT-PCR, Western blot (site GUAUUCAAUACCGCUCAGUAUUU, GUAUUCAAUACCGCUTCTUAUUU); PMID 21501518, 28113080
- FOXO1 (forkhead box O1): Luciferase reporter assay, qRT-PCR, Western blot; PMID 27917915
- GATA4 (GATA binding protein 4): Flow, Immunofluorescence, Luciferase reporter assay, qRT-PCR, Western blot (site tggctggaaaatcagtattta, tggctggaaaatcggtattta); PMID 24365599
- GEMIN2 (gem nuclear organelle associated protein 2): Reporter assay; PMID 18381893
- HFE (homeostatic iron regulator): Western blot, qRT-PCR (site uuugggaUGCUACUCUAGUAUUc); PMID 23708087
- HIF1A (hypoxia inducible factor 1 subunit alpha): Luciferase reporter assay, Western blotting, Immunohistochemistry (IHC), qRT-PCR; PMID 32960511
- HOXB5 (homeobox B5): Reporter assay; PMID 20005803
- IKBKB (inhibitor of nuclear factor kappa B kinase subunit beta): Luciferase reporter assay, Western blot (site UCUCACAGCAUCUAGCAGUAUUA); Luciferase reporter assay (site CAGUAUUA); PMID 22569286, 24755559
- JAZF1 (JAZF zinc finger 1): Immunoblot, Luciferase reporter assay, qRT-PCR; PMID 25985365
- KDR (kinase insert domain receptor): Luciferase reporter assay, Western blot; PMID 24205206
- KLF11 (KLF transcription factor 11): Reporter assay; PMID 20005803
- KLF9 (KLF transcription factor 9): Luciferase reporter assay, Western blot (site AGUUUUAUUUUUGUACAGUAUUA); PMID 22569286
- KLHL20 (kelch like family member 20): Reporter assay; PMID 20005803
- KRAS (KRas proto-oncogene, GTPase): Luciferase reporter assay, Western blot, qRT-PCR (site UUUUCCCUCUAAGUGCCAGUAUU); In situ hybridization, Luciferase reporter assay, qRT-PCR, Western blot (site CAGUAUU); PMID 24368337, 26392416
- LEPR (leptin receptor): Luciferase reporter assay, Microarray, Western blot; PMID 25840984
- LINC02582 (long independently transcribed non-coding RNA 2582): Luciferase reporter assay, Western blotting, Microarray, Immunoprecipitaion (IP), Immunohistochemistry (IHC), Immunofluorescence, qRT-PCR, In situ hybridization; PMID 31601781
- LPAR1 (lysophosphatidic acid receptor 1): Luciferase reporter assay, qRT-PCR, Western blot (site AACACUAACCAAUGACAGUAUUU); PMID 23272142
- MALAT1 (metastasis associated lung adenocarcinoma transcript 1): Luciferase reporter assay, qRT-PCR (site GCGGGGGGGAGUUUUCAGUAUUU, GUUUAACUUGCAUCUGCAGUAUUG); Luciferase reporter assay, qRT-PCR (site gcgggggggaguuuucaguauuu, guuuaacuuagaucugcaguauug); PMID 27693631, 26461224
- MSN (moesin): Immunoblot, Luciferase reporter assay, qRT-PCR, Western blot (site CUCUUCUUCUUUCUACAGUAUUA, AAUAUAAGAAGCUUUCAGUAUUA); PMID 21501518
- MYB (MYB proto-oncogene, transcription factor): Luciferase reporter assay, Western blot; PMID 22101269
- MYLK (myosin light chain kinase): Immunofluorescence, Luciferase reporter assay, Microarray, qRT-PCR, Western blot (site AGUUUCA--AACUG-CCA-GUAUUU, CAGUGCAAUCCUACACAGUAUCA); PMID 26334100
- NCAM1 (neural cell adhesion molecule 1): Luciferase reporter assay (site GUAGAUCUCAAUUUGCAGUAUU); PMID 22707408
- NOS3 (nitric oxide synthase 3): Luciferase reporter assay, qRT-PCR, Western blot; PMID 27917915
- NOTCH1 (notch receptor 1): Luciferase reporter assay, qRT-PCR, Western blot (site UCUUUGUUUCAGGUUCAGUAUUA); Immunofluorescence, Western blot (site ucuuuguuucagguucaguauua); PMID 23955600, 26400206
- NTF3 (neurotrophin 3): Luciferase reporter assay (site uguguacaccaguauuu, ccaguauuuugcauucaguauugu); PMID 23185507
- NTRK2 (neurotrophic receptor tyrosine kinase 2): Immunoblot, Luciferase reporter assay, qRT-PCR, Western blot (site UCCUUCACU..CUGACAGUAUUA); PMID 21501518
- PDCD10 (programmed cell death 10): Luciferase reporter assay, Microarray, qRT-PCR, Western blot; PMID 26400441
- PIN1 (peptidylprolyl cis/trans isomerase, NIMA-interacting 1): Flow, Luciferase reporter assay, qRT-PCR, Western blot (site gccAcCGUcAC---aCAGUAUUu, gCuAcgtccac---auAGUuUau); PMID 24786790
- PMAIP1 (phorbol-12-myristate-13-acetate-induced protein 1): Luciferase reporter assay (site CGAGTGTGCTACTCAACTCAG); PMID 22615771
- PRKCZ (protein kinase C zeta): Immunoblot, Immunohistochemistry, Luciferase reporter assay, Microarray; PMID 28218902
- PTEN (phosphatase and tensin homolog): Luciferase reporter assay (site CAGUGUU); Luciferase reporter assay, Microarray, Western blot (site aaCUUUAUUUAUGGCAGUAUUc, AATTAAAACTTTATTTAT GGCAGTATTCATAATTAGCCTGAAATGCAU); Luciferase reporter assay, Western blotting, qRT-PCR (site UUAUGGCAGUAUUCAUA); PMID 28008308, 28029649, 37667322
- PTPN13 (protein tyrosine phosphatase non-receptor type 13): FACS, Luciferase reporter assay, qRT-PCR, Western blot, Reporter assay; PMID 20620960
- PTPRD (protein tyrosine phosphatase receptor type D): Reporter assay; PMID 20005803
- RAC1 (Rac family small GTPase 1): Immunofluorescence, Immunohistochemistry (IHC), Luciferase reporter assay, qRT-PCR, Western blotting (site UGAUCAAAGGACAAAGACAGUAUUU); PMID 33122632
- RASSF2 (Ras association domain family member 2): Reporter assay; PMID 20005803
- RCOR3 (REST corepressor 3): Luciferase reporter assay, Western blot; PMID 21867514
- RHOA (ras homolog family member A): Luciferase reporter assay, qRT-PCR, Western blot (site AAGUCAUCUUGCUACCAGUAUUU); PMID 23272142
- RIN2 (Ras and Rab interactor 2): Reporter assay; PMID 20005803
- RND3 (Rho family GTPase 3): Luciferase reporter assay, qRT-PCR, Western blot; PMID 23821457
- RNF2 (ring finger protein 2): LacZ reporter assay, Microarray, qRT-PCR, Western blot (site CAACUUUAUAUAUCACAGUAUUU, CAACUAAUUAUAUCAGUCAUAAU); PMID 21840484
- ROCK2 (Rho associated coiled-coil containing protein kinase 2): Luciferase reporter assay; PMID 24169343
- RPS6KB1 (ribosomal protein S6 kinase B1): Immunoblot, Luciferase reporter assay, qRT-PCR; PMID 25985365
- SEC23A (SEC23 homolog A, COPII component): Immunohistochemistry, Luciferase reporter assay, Microarray, QRTPCR; PMID 23497265
- SEPTIN7 (septin 7): Reporter assay; PMID 20005803
- SH3PXD2A (SH3 and PX domains 2A): Immunofluorescence, Luciferase reporter assay, Microarray, qRT-PCR, Western blot; PMID 26334100
- SHC1 (SHC adaptor protein 1): Reporter assay; PMID 20005803
- SIRT1 (sirtuin 1): Luciferase reporter assay, qRT-PCR, Western blot; PMID 27917915
- SLC1A2 (solute carrier family 1 member 2): Immunohistochemistry, Luciferase reporter assay, qRT-PCR; PMID 27995756
- SP1 (Sp1 transcription factor): In situ hybridization, Luciferase reporter assay, qRT-PCR, Western blot (site ACUCACUGGAAUGUACAGUAUUU); PMID 23995857
- SUZ12 (SUZ12 polycomb repressive complex 2 subunit): Luciferase reporter assay; Luciferase reporter assay, qrt-pcr, rna-seq; PMID 24169343, 33541373
- TBK1 (TANK binding kinase 1): Luciferase reporter assay, Western blot (site CUUGUUUCUACAAUUCAGUAUUU, CUUGUUUCUACAAUUGUCAUAAU); PMID 22991189
- TCF7L1 (transcription factor 7 like 1): Reporter assay; PMID 20005803
- TIMP2 (TIMP metallopeptidase inhibitor 2): Luciferase reporter assay (site UCCGUGGACAAUAAACAGUAUUA); PMID 22685266
- TUBB3 (tubulin beta 3 class III): ELISA, Immunoblot, Immunocytochemistry, Luciferase reporter assay, Microarray, qRT-PCR (site CUUGCCGCCCUCCUGCAGUAUUU, CUUGCCGCCCUCCUGCAUCUUUU); Western blot; qRT-PCR, Western blot; qRT-PCR, Luciferase reporter assay, Western blot (site AGUAUU); PMID 19435871, 20049172, 23806972, 23394580, 28003747
- UBQLN1 (ubiquilin 1): Immunohistochemistry, Luciferase reporter assay (site AUUUGGCUGACUCUGGUUCAGUAUUC); PMID 25044403
- USP25 (ubiquitin specific peptidase 25): Immunofluorescence, Immunohistochemistry, Luciferase reporter assay, QRTPCRWestern blot (site CAGUAUUA); PMID 24997798
- VAC14 (VAC14 component of PIKFYVE complex): Reporter assay; PMID 20005803
- VEGFA (vascular endothelial growth factor A): Luciferase reporter assay (site AGUAGGGUUUUUUUUCAGUAUUC); Luciferase reporter assay, Western blot (site AGUAGGGUUUUUUUUCAGUAUUC); PMID 22685266, 22569286
- WDR37 (WD repeat domain 37): Reporter assay; PMID 20005803
- XIAP (X-linked inhibitor of apoptosis): Luciferase reporter assay, qRT-PCR, Western blot; Immunoblot, Luciferase reporter assay, qRT-PCR (site AACUCAGUAUUUUAA); PMID 21993663, 25985365
- YWHAG (tyrosine 3-monooxygenase/tryptophan 5-monooxygenase activation protein gamma): Luciferase reporter assay, Western blotting, qRT-PCR (site UUGACAGUAUUAACACUAAA); PMID 35342350
- ZEB1 (zinc finger E-box binding homeobox 1): Immunoblot, Luciferase reporter assay, qRT-PCR (site AUUGUUUUAUCUUAUCAGUAUUA, AUGCUAAAUCCGCUUCAGUAUUU); qRT-PCR, Luciferase reporter assay, Western blot, Reporter assay; Luciferase reporter assay; immunoblot, Luciferase reporter assay, qRT-PCR, Western blot; Immunoblot, Luciferase reporter assay, qRT-PCR; Luciferase reporter assay, qRT-PCR, Western blot; qRT-PCR, Western blot; Luciferase reporter assay, Western blot; GFP reporter assay, qRT-PCR; Luciferase reporter assay, Western blot (site AUUGUUUUAUCUUAUCAGUAUUA); Luciferase reporter assay, qRT-PCR, Western blot (site AUUGUUUUAUCUUAUCAGUAUUA, AUGCUAAAUCCGCUUCAGUAUUU); Immunohistochemistry, Luciferase reporter assay, qRT-PCR, Western blot; Luciferase reporter assay, qRT-PCR, Western blot (site AUUGUUUUAUCUUAUCAGUAUUA); In situ hybridization, qRT-PCR, Western blot; Immunohistochemistry, Luciferase reporter assay, Microarray, QRTPCR; Luciferase reporter assay, qRT-PCR, Western blot (site UUGUUUUAUCUUAUCAGUAUUAU); Luciferase reporter assay, Microarray, qRT-PCR, Western blot (site AUUGUUUUAUCUUAUCAGUAUUA, AUUGUUUUAUCUUAUGUCAUAAU); Flow, qRT-PCR, Western blot; ChIP-seq, Flow, Immunofluorescence, Luciferase reporter assay, qRT-PCR, Western blot (site auuguuuuaucuuaucaguauua, augcuaaauccgcuucaguauuu); Immunofluorescence, Immunohistochemistry, Immunoprecipitaion, qRT-PCR, Western blot; Immunoblot, Luciferase reporter assay, qRT-PCR, Western blot, immunoblot, Immunohistochemistry, GFP reporter assay, Other, qRT-PCR;Other, Reporter assay, CLASH, In situ hybridization, Microarray, QRTPCR, Flow, ChIP-seq, Immunofluorescence; PMID 18483486, 18381893, 19839049, 19854497, 20049172, 21294122, 21049046, 21389093, 21867514, 16929162, 22569286, 22407310 and 15 more
- ZEB2 (zinc finger E-box binding homeobox 2): qRT-PCR, Luciferase reporter assay, Western blot; Luciferase reporter assay; Immunoblot, Luciferase reporter assay, qRT-PCR; Luciferase reporter assay, qRT-PCR, Western blot; qRT-PCR, Western blot; Luciferase reporter assay, Western blot (site CGCACUACAAUGCAUCAGUAUUA); Luciferase reporter assay, qRT-PCR, Western blot (site UUCAUUAAUUUUGUCAGUAUUAC); qRT-PCR, Luciferase reporter assay, Western blot, Immunoblot, Immunohistochemistry, Other, Microarray, TRAP; PMID 18381893, 19839049, 19854497, 21294122, 20620960, 21049046, 21389093, 21874049, 22569286, 25502084, 24127332, 19574400 and 1 more
- ZFPM1 (zinc finger protein, FOG family member 1): ELISA, Immunohistochemistry, Immunoprecipitaion, Luciferase reporter assay, Microarray, qRT-PCR, Western blot; PMID 24762440
- ZFPM2 (zinc finger protein, FOG family member 2): Luciferase reporter assay, Western blot, Reporter assay (site UUUAUUUUACCAGCAGUAUUC, CAAAAUUACUGGAAGCAGUAUUG); PMID 20005803
- ZNF217 (zinc finger protein 217): Luciferase reporter assay, Microarray, qRT-PCR, Western blot (site UGUUUUUGUGUCCAUCAGUAUUA, UGUUUUUGUGUCCAUGUCAUAAU); Luciferase reporter assay (site UGUUUUUGUGUCCAUCAGUAUUA, UGUUUUUGUGUCCAUGUCAUUAAA); PMID 24615544, 27090737

Tested and not found to be a functional target (2):
- HNF1B (HNF1 homeobox B): Luciferase reporter assay, Microarray, qRT-PCR, Western blot; PMID 26400441
- UBE2I (ubiquitin conjugating enzyme E2 I): qRT-PCR, Western blot; PMID 19223510

Weak evidence from CLASH, PMID 23622248 (5):
- ILF3 (interleukin enhancer binding factor 3)
- MFSD8 (major facilitator superfamily domain containing 8)
- MT-ATP6 (mitochondrially encoded ATP synthase 6)
- USP22 (ubiquitin specific peptidase 22)
- ZNF416 (zinc finger protein 416)

Weak evidence from Flow cytometry, Immunocytochemistry (ICC), PMID 34631284 (1):
YAP1

Weak evidence from HITS-CLIP, PMID 19536157 (3):
- NGRN (neugrin, neurite outgrowth associated)
- IRS1 (insulin receptor substrate 1)
- PABPC1 (poly(A) binding protein cytoplasmic 1)

Weak evidence from HITS-CLIP, PMID 23313552 (4):
- MTDH (metadherin)
- SEC24A (SEC24 homolog A, COPII component)
- STX16 (syntaxin 16)
- TMEM70 (transmembrane protein 70)

Weak evidence from HITS-CLIP, PMID 23824327 (5):
FAM216B, IGF2, INO80D, PPM1H, PTPN4

Weak evidence from HITS-CLIP, PMID 27418678 (1):
C21orf91

Weak evidence from Immunohistochemistry, qRT-PCR, PMID 21224848 (1):
JAG1

Weak evidence from Microarray, PMID 19569050 (1):
EP300

Weak evidence from Microarray, PMID 23807165 (4):
ELAVL2, LRP1B, PTPRZ1, WIPF1

Weak evidence from PAR-CLIP, PMID 20371350 (9):
ABT1, ARPC3, BBX, CDKN1B, MLLT10, NUFIP2, PSD3, SHOC2, YEATS4

Weak evidence from PAR-CLIP, PMID 21572407 (8):
PDPK1, CAMSAP2, GATA6, CDCA4, CRLF3, FRS2, ATP5MC3, BLTP3A

Weak evidence from PAR-CLIP, PMID 22012620 (13):
- C6orf47 (chromosome 6 open reading frame 47)
- CLPB (ClpB family mitochondrial disaggregase)
- ERMP1 (endoplasmic reticulum metallopeptidase 1)
- MAPK7 (mitogen-activated protein kinase 7)
- NLGN4X (neuroligin 4 X-linked)
- PAK2 (p21 (RAC1) activated kinase 2)
- PARD6B (par-6 family cell polarity regulator beta)
- SHCBP1 (SHC binding and spindle associated 1)
- TAF1D (TATA-box binding protein associated factor, RNA polymerase I subunit D)
- TMEM119 (transmembrane protein 119)
- TRIM56 (tripartite motif containing 56)
- TXNDC16 (thioredoxin domain containing 16)
- UNC119B (unc-119 lipid binding chaperone B)

Weak evidence from PAR-CLIP, PMID 22100165 (6):
N4BP2, PHF14, CACNG8, ACSL4, CDC14B, ZNF621

Weak evidence from PAR-CLIP, PMID 22291592 (1):
CYP1A1

Weak evidence from PAR-CLIP, PMID 23446348 (7):
DDIT4, GPATCH8, KLHL42, LMNB1, TCF7L2, TUBB2A, ZFHX4

Weak evidence from PAR-CLIP, PMID 23592263 (7):
ANKRD33B DENND5B FKBP5 KIF13A M6PR MALT1 RASSF8

Weak evidence from PAR-CLIP, PMID 24398324 (24):
ABI2, AVPR1A, BAG4, CAB39, CASP2, CCNT2, CELF1, CLEC2D, DNAJB6, DNAJB9, ELOC, GPX8, JUN, NCOA2, NRBP1, PLCG1, PRRG4, QKI, SERPINH1, TJAP1, TP53INP1, TPD52L1, UBE2D1, ZMAT3

Weak evidence from PAR-CLIP, PMID 26701625 (10):
- SESN1 (sestrin 1)
- RTL8C (retrotransposon Gag like 8C)
- SHOX2 (SHOX homeobox 2)
- MKNK2 (MAPK interacting serine/threonine kinase 2)
- WNT16 (Wnt family member 16)
- DCBLD2 (discoidin, CUB and LCCL domain containing 2)
- TUBB (tubulin beta class I)
- PPP1R18 (protein phosphatase 1 regulatory subunit 18)
- ARHGDIA (Rho GDP dissociation inhibitor alpha)
- GOT1 (glutamic-oxaloacetic transaminase 1)

Weak evidence from PAR-CLIP, PMID 27292025 (7):
ATP6V1E1, BCL2L11, MAMLD1, MBD5, OSTM1, RAP2C, SECISBP2L

Weak evidence from qRT-PCR, PMID 23294929 (6):
GLI3 HOXA5 NOG OSR1 PKD1 TRPS1

microRNA: hsa-miR-200c-3p
